3-(2-ethylphenoxy)-1-(1,2,3,4-tetrahydronaphth-1-ylamino)-2-propanol oxalate
organism not stated, Comparative Toxicogenomics Database, MeSH C097869

Interactions in context:
- 3-(2-ethylphenoxy)-1-(1,2,3,4-tetrahydronaphth-1-ylamino)-2-propanol oxalate binds to and results in decreased activity of ADRB3 protein (PMID 17622774)

Effects on cell and tissue processes:
- 3-(2-ethylphenoxy)-1-(1,2,3,4-tetrahydronaphth-1-ylamino)-2-propanol oxalate inhibits the reaction [Octopamine results in increased lipid catabolic process], in Adipocytes, White (PMID 10344530)
